# Nav1.6 voltage-gated sodium channel complex, SCN2B-SCN3B variant
Organism: Homo sapiens
Complex Portal accession: CPX-8676
Assembly: Heterotrimer

Voltage-gated sodium (Nav) channel required for the initiation and transmission of electrical impulses and carries Na+ inward across an excitable membrane. SNCA8 channels are found primarily in the central nervous system.

Properties: The heterotrimeric channel consists of a single pore-forming alpha subunit, a non-covalently linked beta1 or beta3 subunit, and a covalently disulfide-linked beta2 or beta4 subunit. The alpha-subunit has 24 transmembrane segments organized into four domains, each of which contains 6 segments (S1−S6). The first four segments (S1−S4) of each domain form the voltage-sensor domain, and S5, S6 and the pore-loop between them form the central pore through which Na+ ions travel down their electrochemical gradient..The intracellular ends of the four pore-lining S6 helices form an activation gate at the intracellular surface of the membrane whilst the loop connecting domains III and IV forms an inactivation gate.

Gene Ontology: voltage-gated sodium channel complex (GO:0001518); membrane depolarization during action potential (GO:0086010); voltage-gated sodium channel activity (GO:0005248)

Components:
- SCN2B (Sodium channel regulatory subunit beta-2, UniProt O60939), 1 copy
- SCN3B (Sodium channel regulatory subunit beta-3, UniProt Q9NY72), 1 copy
- SCN8A (Sodium channel protein type 8 subunit alpha, UniProt Q9UQD0), 1 copy

Disease: A disorder characterized by markedly delayed cognitive and motor development, attention deficit disorder, and cerebellar ataxia. Features include bilateral esophoria, strabismatic amblyopia, unsustained gaze evoked nystagmus on horizontal gaze, ataxic gait, dysmetria in the upper limbs and dysarthria, with normal strength, tone, and reflexes [MONDO:0013680].; A form of epilepsy characterized by frequent tonic seizures or spasms beginning in infancy with a specific EEG finding of suppression-burst patterns, characterized by high-voltage bursts alternating with almost flat suppression phases. Patients may progress to West syndrome, which is characterized by tonic spasms with clustering, arrest of psychomotor development, and hypsarrhythmia on EEG. DEE13 is a severe form consisting of early-onset seizures, features of autism, intellectual disability, ataxia, and sudden unexplained death in epilepsy.[MONDO:0100062].; A rare, genetic movement disorder characterized by autosomal dominant, adult-onset, slowly progressive, multifocal, cortical myoclonus. Patients present somatosensory-evoked, brief, jerky, involuntary movements in the face, arms and legs, associated in most of cases with sustained, multiple, sudden falls without loss of consciousness. Seizures or other neurological deficits, aside from mild cerebellar ataxia late in the course of the illness, are absent [MONDO:0013981].
Rhea reactions: RHEA:34963
Reactome: R-HSA-443632
Evidence: biological system reconstruction evidence based on paralogy evidence used in manual assertion (ECO:0005546)
References: PMID 22473783, PMID 22992729, PMID 36823201